# MLLT3 (MLLT3 super elongation complex subunit)

Organism: Homo sapiens
Source: TRRUST v2
Content: regulatory links found by sentence-based text mining and checked by hand

Activated targets (1):
- SCNN1A (sodium channel epithelial 1 subunit alpha): PMID 18528488

Repressed targets (3):
- BAX (BCL2 associated X, apoptosis regulator): PMID 15851483
- CDKN1A (cyclin dependent kinase inhibitor 1A): PMID 15851483
- MDM2 (MDM2 proto-oncogene): PMID 15851483
